Remodeling and spacing factor (RSF) complex

Organism: Homo sapiens

Subunits
Remodeling and spacing factor 1 (RSF1, UniProt Q96T23). Required for assembly of regular nucleosome arrays by the RSF chromatin-remodeling complex. Facilitates transcription of hepatitis B virus (HBV) genes by the pX transcription activator. In case of infection by HBV, together with pX, it represses TNF-alpha induced NF-kappa-B transcription activation. Represses transcription when artificially recruited to chromatin by fusion to a heterogeneous DNA binding domain.
SWI/SNF-related matrix-associated actin-dependent regulator of chromatin subfamily A member 5 (SMARCA5, UniProt O60264), EC 3.6.4.-. Helicase that possesses intrinsic ATP-dependent nucleosome-remodeling activity. Complexes containing SMARCA5 are capable of forming ordered nucleosome arrays on chromatin; this may require intact histone H4 tails. Also required for replication of pericentric heterochromatin in S-phase specifically in conjunction with BAZ1A. Probably plays a role in repression of polI dependent transcription of the rDNA locus, through the recruitment of the SIN3/HDAC1 corepressor complex to the rDNA promoter. Essential component of the WICH complex, a chromatin remodeling complex that mobilizes nucleosomes and reconfigures irregular chromatin to a regular nucleosomal array structure. The WICH complex regulates the transcription of various genes, has a role in RNA polymerase I and RNA polymerase III transcription, mediates the histone H2AX phosphorylation at 'Tyr-142', and is involved in the maintenance of chromatin structures during DNA replication processes. Essential component of the NoRC (nucleolar remodeling complex) complex, a complex that mediates silencing of a fraction of rDNA by recruiting histone-modifying enzymes and DNA methyltransferases, leading to heterochromatin formation and transcriptional silencing.